EC 2.2.1.7: 1-deoxy-D-xylulose-5-phosphate synthase (BRENDA) (part 4 of 5)
Reaction: pyruvate + D-glyceraldehyde 3-phosphate = 1-deoxy-D-xylulose 5-phosphate + CO2

Protein in Solanum tuberosum: studied in [Cordoba 2009]; DXS1 (E7CCH1) (cultivar Russet Burbank) [Henriquez 2016]
Natural substrates and products in Solanum tuberosum: pyruvate + D-glyceraldehyde 3-phosphate -> 1-deoxy-D-xylulose 5-phosphate + CO2 [Henriquez 2016]
Substrates and products in Solanum tuberosum: pyruvate + glyceraldehyde 3-phosphate -> 1-deoxy-D-xylulose 5-phosphate + CO2 [Cordoba 2009]
Cofactors in Solanum tuberosum: thiamine diphosphate [Henriquez 2016]
Function in Solanum tuberosum: physiological function (first enzyme of the methyl-D-erythritol 4-phsophate pathway in plants, influence on isoprenoid synthsese) [Cordoba 2009]
Localisation in Solanum tuberosum: chloroplast [Henriquez 2016]
Source tissue in Solanum tuberosum: leaf [Henriquez 2016]
Subunits in Solanum tuberosum: x * 77800, calculated from amino acid sequence [Henriquez 2016]
Molecular weight in Solanum tuberosum: 77800 Da (x * 77800, calculated from amino acid sequence) [Henriquez 2016]
pI in Solanum tuberosum: 6.3 (calculated from amino acid sequence) [Henriquez 2016]
Cloning in Solanum tuberosum: expressed in Arabidopsis thaliana protoplasts [Henriquez 2016]
Names used in Solanum tuberosum: 1-deoxy-D-xylulose-5-phosphate synthase [Cordoba 2009]; DXS [Cordoba 2009]; 1-deoxy-D-xylulose 5-phosphate synthase 1 [Henriquez 2016]; DXS1 [Henriquez 2016]

Protein in Croton stellatopilosus: dxs (A7BKB8) [Wungsintaweekul 2008, Sitthithaworn 2010]
Function in Croton stellatopilosus: physiological function (first enzyme in 2C-methyl-D-erythritol 4-phosphate pathway, rate-limiting of isoprenoid biosynthesis) [Sitthithaworn 2010]
Expression in Croton stellatopilosus: down-regulated (decreasing transcript levels in leafs fully expanded, low expression level in nonphotosynthetic tissues like root) [Sitthithaworn 2010]; up-regulated (high transcript levels in the shoot, increasing transcript levels during leaf development, highest expression in young leaves prior to full) [Sitthithaworn 2010]
Source tissue in Croton stellatopilosus: leaf [Wungsintaweekul 2008, Sitthithaworn 2010]; no expression in roots [Wungsintaweekul 2008]; twig [Wungsintaweekul 2008]; root [Sitthithaworn 2010]; shoot [Sitthithaworn 2010]
Cloning in Croton stellatopilosus: cloned in Escherichia coli [Wungsintaweekul 2008]; expression in Escherichia coli strain DH5alpha [Sitthithaworn 2010]
Names used in Croton stellatopilosus: 1-deoxy-D-xylulose 5-phosphate synthase 2 [Wungsintaweekul 2008]; CSDXS [Wungsintaweekul 2008]; 1-deoxy-D-xylulose 5-phosphate synthase [Sitthithaworn 2010]; DXS [Sitthithaworn 2010]

Protein in Pinus kesiya var. langbianensis: Simao pine [Wang 2019]
Natural substrates and products in Pinus kesiya var. langbianensis: pyruvate + D-glyceraldehyde 3-phosphate -> 1-deoxy-D-xylulose 5-phosphate + CO2 [Wang 2019]
Function in Pinus kesiya var. langbianensis: metabolism (the enzyme functions in pine oleoresin biosynthesis) [Wang 2019]
Expression in Pinus kesiya var. langbianensis: up-regulated (enzyme expression is induced after physical wounding) [Wang 2019]
Source tissue in Pinus kesiya var. langbianensis: leaf (isoforms DXS2 and DXS3 show highest expression in needles) [Wang 2019]
Subunits in Pinus kesiya var. langbianensis: x * 76700, isoform DXS2, calculated from amino acid sequence [Wang 2019]; x * 79100, isoform DXS2, calculated from amino acid sequence [Wang 2019]; x * 79300, isoform DXS1, calculated from amino acid sequence [Wang 2019]
pI in Pinus kesiya var. langbianensis: 6.4 (isoform DXS3, calculated from amino acid sequence) [Wang 2019]; 8.2 (isoform DXS2, calculated from amino acid sequence) [Wang 2019]; 8.5 (isoform DXS1, calculated from amino acid sequence) [Wang 2019]
Cloning in Pinus kesiya var. langbianensis: expressed in Escherichia coli AB4-2 cells [Wang 2019]
Names used in Pinus kesiya var. langbianensis: DXS1 (isoform) [Wang 2019]; DXS2 (isoform) [Wang 2019]; DXS3 (isoform) [Wang 2019]

Protein in Medicago truncatula: studied in [Walter 2002, Floss 2008]; MTR_8g068265 (Q8L692), dxs1 (Q8L693) [Cordoba 2009]
Natural substrates and products in Medicago truncatula: pyruvate + D-glyceraldehyde 3-phosphate -> 1-deoxy-D-xylulose 5-phosphate + CO2 (potential importance of DXS1 in many housekeeping functions, hypothetical role of DXS2 in the biosynthesis of secondary isoprenoids) [Walter 2002]
Substrates and products in Medicago truncatula: pyruvate + D-glyceraldehyde 3-phosphate -> 1-deoxy-D-xylulose 5-phosphate + CO2 [Walter 2002]; pyruvate + glyceraldehyde 3-phosphate -> 1-deoxy-D-xylulose 5-phosphate + CO2 [Cordoba 2009]
Function in Medicago truncatula: physiological function (first enzyme of the methyl-D-erythritol 4-phsophate pathway in plants, influence on isoprenoid synthsese) [Cordoba 2009]
Source tissue in Medicago truncatula: root [Walter 2002]
Variants in Medicago truncatula: repression of MtDXS2 by RNAi in transgenic hairy roots leads to reduced transcript levels in mycorrhizal roots, and to a concomitant reduction of arbuscular mycorrhizal-induced apocarotenoid accumulation. Data reveal a requirement for DXS2-dependent MEP pathway-based isoprenoid products to sustain mycorrhizal functionality at later stages of the symbiosis. They further validate the concept of a distinct role for DXS2 in secondary metabolism, and offer a novel tool to selectively manipulate the levels of secondary isoprenoids by targeting their precursor supply [Floss 2008]
Cloning in Medicago truncatula: expression of MtDXS1 and MtDXS2 in Escherichia coli [Walter 2002]
Names used in Medicago truncatula: 1-deoxy-D-xylulose 5-phosphate synthase 2 [Floss 2008]; MtDXS2 [Floss 2008, Cordoba 2009]; 1-deoxy-D-xylulose-5-phosphate synthase [Cordoba 2009]; DXS [Cordoba 2009]; MtDXS1 [Cordoba 2009]

Protein in Oryza sativa: genes dxs1, dxs2, and dxs3 [Kim 2005]; studied in [Cordoba 2009]
Natural substrates and products in Oryza sativa: pyruvate + D-glyceraldehyde 3-phosphate -> 1-deoxy-D-xylulose 5-phosphate + CO2 (the enzyme catalyzes the first step in the 2C-methyl-D-erythritol-4-phosphate, MEP, pathway, with differential expression of genes dxs1, dxs2, and dxs3, overview) [Kim 2005]
Substrates and products in Oryza sativa: pyruvate + D-glyceraldehyde 3-phosphate -> 1-deoxy-D-xylulose 5-phosphate + CO2 [Kim 2005]; pyruvate + glyceraldehyde 3-phosphate -> 1-deoxy-D-xylulose 5-phosphate + CO2 [Cordoba 2009]
Activators (+) in Oryza sativa: UV-irradiation of etiolated rice induces the expression of gene dxs3 up to 9fold compared to the unirradiated control, while etiolation itself has no effect on the expression level [Kim 2005]
Function in Oryza sativa: physiological function (first enzyme of the methyl-D-erythritol 4-phsophate pathway in plants, influence on isoprenoid synthesis) [Cordoba 2009]
Source tissue in Oryza sativa: leaf (ratio of expression of isozymes encoded by genes dxs1, dxs2, and dxs3 is 9:181.1) [Kim 2005]
Cloning in Oryza sativa: genes dxs1, dxs2, and dxs3, DNA and amino acid sequence determination and analysis, phylogenetic tree [Kim 2005]
Names used in Oryza sativa: DXS [Kim 2005, Cordoba 2009]; 1-deoxy-D-xylulose-5-phosphate synthase [Cordoba 2009]; OsDXS1 [Cordoba 2009]; OsDXS2 [Cordoba 2009]; OsDXS3 [Cordoba 2009]

Protein in Wurfbainia villosa: DXS (C6G1Y5) [Yang 2012]
Cofactors in Wurfbainia villosa: thiamine diphosphate (sequence contains a thiamin diphosphate-binding domain in the N-terminus, which begins and concludes with the highly conserved sequences -GDG- and - LNDN-, respectively) [Yang 2012]
Localisation in Wurfbainia villosa: chloroplast (sequence contains a chloroplast transit peptide) [Yang 2012]
Source tissue in Wurfbainia villosa: leaf (extensively expressed) [Yang 2012]; expression level is similar in all tissues examined [Yang 2012]; pericarp (extensively expressed) [Yang 2012]; root (extensively expressed) [Yang 2012]; seed (extensively expressed) [Yang 2012]; stem (extensively expressed) [Yang 2012]
Post-translational modification in Wurfbainia villosa: proteolytic modification (sequence contains a chloroplast transit peptide) [Yang 2012]
Subunits in Wurfbainia villosa: x * 77150, calculated [Yang 2012]
Molecular weight in Wurfbainia villosa: 77150 Da (x * 77150, calculated) [Yang 2012]
pI in Wurfbainia villosa: 7.5 (calculated) [Yang 2012]
Cloning in Wurfbainia villosa: expression in Escherichia coli [Yang 2012]

Protein in Elaeis guineensis: dxs2 (Q6IZE6), dxs (Q6PRU5) (dxs2 (Q6IZE6): dxs2, fragment; var. tenera, oil palm, gene dxs2; dxs (Q6PRU5): dxs1; var. tenera, oil palm, gene dxs1) [Khemvong 2005]
Natural substrates and products in Elaeis guineensis: pyruvate + D-glyceraldehyde 3-phosphate -> 1-deoxy-D-xylulose 5-phosphate + CO2 (the enzyme is involved in the 2C-methyl-D-erythritol-4-phosphate, MEP, pathway performing the initial step) [Khemvong 2005]
Substrates and products in Elaeis guineensis: pyruvate + D-glyceraldehyde 3-phosphate -> 1-deoxy-D-xylulose 5-phosphate + CO2 [Khemvong 2005]
Cofactors in Elaeis guineensis: thiamine diphosphate (required) [Khemvong 2005]
Source tissue in Elaeis guineensis: fruit (at different developmental stages, mesocarp, expression of gene dxs2) [Khemvong 2005]; leaf (young, expression of gene dxs1) [Khemvong 2005]; tissue-specific expression of isozymes, overview [Khemvong 2005]
Subunits in Elaeis guineensis: x * 76400, about, sequence calculation from gene dxs1 [Khemvong 2005]
Molecular weight in Elaeis guineensis: 76400 Da (x * 76400, about, sequence calculation from gene dxs1) [Khemvong 2005]
pI in Elaeis guineensis: 7 (amino acid sequence calculation of the enzyme encoded by dxs1) [Khemvong 2005]
Cloning in Elaeis guineensis: gene dxs1, semiquantitative expression analysis, DNA and amino acid sequence determination and analysis, phylogenetic analysis [Khemvong 2005]; genes dxs1 and dxs2, semiquantitative expression analysis, DNA and amino acid sequence determination and analysis, phylogenetic analysis [Khemvong 2005]
Names used in Elaeis guineensis: DXS [Khemvong 2005]

Protein in Pinus densiflora: DXS (B9U4U0), DXS1 (B9U4U6) [Kim 2009]
Function in Pinus densiflora: physiological function (involved in the 2-C-methyl-D-erythritol 4-phosphate pathway) [Kim 2009]
Expression in Pinus densiflora: up-regulated (transcript levels 2- or 3fold higher in wood than in other tissues and organs, 1300fold increase of transcript levels on the second day after treatment of trees with 1 mM methyl jasmonate, increase of transcript levels one day after mechanical wounding) [Kim 2009]; up-regulated (transcript levels 2- or 6fold higher in wood than in other tissues and organs, 10fold increase of transcript levels on the second day after treatment of trees with 1 mM methyl jasmonate) [Kim 2009]
Localisation in Pinus densiflora: chloroplast [Kim 2009]
Source tissue in Pinus densiflora: bark [Kim 2009]; needle [Kim 2009]; shoot [Kim 2009]; xylem [Kim 2009]
Cloning in Pinus densiflora: transfection to Arabidopsis thaliana, expression in Escherichia coli mutants [Kim 2009]
Names used in Pinus densiflora: 1-deoxy-D-xylulose 5-phosphate synthase [Kim 2009]; PdDXS1 [Kim 2009]; PdDXS2 [Kim 2009]

Protein in Synechocystis sp.: PCC 6803 [Harker 1999]; dxs (P73067) [Kudoh 2014]
Natural substrates and products in Synechocystis sp.: pyruvate + D-glyceraldehyde 3-phosphate -> 1-deoxy-D-xylulose 5-phosphate + CO2 [Kudoh 2014]
Substrates and products in Synechocystis sp.: pyruvate + D-glyceraldehyde 3-phosphate -> 1-deoxy-D-xylulose 5-phosphate + CO2 [Harker 1999]
Cofactors in Synechocystis sp.: thiamine diphosphate [Kudoh 2014]
Molecular weight in Synechocystis sp.: 69000 Da (predicted size from gene sequence) [Harker 1999]
Cloning in Synechocystis sp.: expressed in Escherichia coli [Harker 1999]; expressed in Escherichia coli BL21(DE3) cells [Kudoh 2014]
Purification in Synechocystis sp.: Cosmogel His-Accept column chromatography [Kudoh 2014]
Names used in Synechocystis sp.: DXPS [Harker 1999]; 1-deoxy-D-xylulose 5-phosphate synthase [Kudoh 2014]; DXS [Kudoh 2014]

Protein in Withania somnifera: DXS (I1YA59) [Gupta 2013]
Expression in Withania somnifera: up-regulated (expression increases upon treatment with methyl jasmonate and salicylic acid) [Gupta 2013]
Source tissue in Withania somnifera: flower (high expression) [Gupta 2013]; fruit (low expression) [Gupta 2013]; leaf (high expression in young leaf, lower expression in mature leaf) [Gupta 2013]; expression is in correlation with comparative total withanolide content in different chemotypes [Gupta 2013]; root (low expression) [Gupta 2013]; stem (high expression) [Gupta 2013]
Subunits in Withania somnifera: x * 77480, calculated [Gupta 2013]
Molecular weight in Withania somnifera: 77480 Da (x * 77480, calculated) [Gupta 2013]
pI in Withania somnifera: 6.4 (calculated) [Gupta 2013]
Names used in Withania somnifera: DXS [Gupta 2013]

Protein in Lavandula latifolia: studied in [Munoz-Bertomeu 2006, Mendoza-Poudereux 2014]
Natural substrates and products in Lavandula latifolia: pyruvate + D-glyceraldehyde 3-phosphate -> 1-deoxy-D-xylulose 5-phosphate + CO2 (the enzyme is involved in the plastidial 2C-methyl-D-erythritol-4-phosphate, MEP, pathway and plays a crucial role in monoterpene precursor biosynthesis for the production of essential oils in leaves and flowers, overview) [Munoz-Bertomeu 2006]; pyruvate + D-glyceraldehyde 3-phosphate -> 1-deoxy-D-xylulose 5-phosphate + CO2 [Mendoza-Poudereux 2014]
Substrates and products in Lavandula latifolia: pyruvate + D-glyceraldehyde 3-phosphate -> 1-deoxy-D-xylulose 5-phosphate + CO2 [Munoz-Bertomeu 2006]
Cofactors in Lavandula latifolia: thiamine diphosphate [Mendoza-Poudereux 2014]
Function in Lavandula latifolia: metabolism (the enzyme primarily exerts the control flux of the methylerythritol 4-phosphate pathway) [Mendoza-Poudereux 2014]
Localisation in Lavandula latifolia: chloroplast [Munoz-Bertomeu 2006]; plastid [Munoz-Bertomeu 2006]
Source tissue in Lavandula latifolia: leaf [Mendoza-Poudereux 2014]
Variants in Lavandula latifolia: up-regulation of the enzyme through recombinant expression of the Arabidopsis thaliana enzyme enhances production of essential oils in transgenic spike lavender [Munoz-Bertomeu 2006]
Names used in Lavandula latifolia: DXS [Munoz-Bertomeu 2006, Mendoza-Poudereux 2014]

Protein in Aquilaria sinensis: studied in [Xu 2014]
Natural substrates and products in Aquilaria sinensis: pyruvate + D-glyceraldehyde 3-phosphate -> 1-deoxy-D-xylulose 5-phosphate + CO2 [Xu 2014]
Cofactors in Aquilaria sinensis: thiamine diphosphate [Xu 2014]
Expression in Aquilaria sinensis: up-regulated (isoform DXS1 expression is stimulated by mechanical, chemical, and H2O2 treatment, while isoforms DXS2 and DXS3 only respond to chemical treatment and mechanical treatment, respectively. All isoforms are upregulated after methyl jasmonate treatment) [Xu 2014]
Source tissue in Aquilaria sinensis: leaf [Xu 2014]; root [Xu 2014]; stem (highest expression) [Xu 2014]
Cloning in Aquilaria sinensis: expressed in Escherichia coli strain EcAB4-2 [Xu 2014]
Names used in Aquilaria sinensis: DXS1 (isoform) [Xu 2014]; DXS2 (isoform) [Xu 2014]; DXS3 (isoform) [Xu 2014]

Protein in Taxus chinensis: studied in [Wang 2018]
Natural substrates and products in Taxus chinensis: pyruvate + D-glyceraldehyde 3-phosphate -> 1-deoxy-D-xylulose 5-phosphate + CO2 [Wang 2018]
Function in Taxus chinensis: metabolism (the enzyme plays an essential role in the control of taxol biosynthesis) [Wang 2018]
Source tissue in Taxus chinensis: bark (high expression) [Wang 2018]; leaf (high expression) [Wang 2018]; petiole (highest expression) [Wang 2018]; root (very low expression) [Wang 2018]; stem (very low expression) [Wang 2018]
Subunits in Taxus chinensis: x * 79400, calculated from amino acid sequence [Wang 2018]
pI in Taxus chinensis: 8 (calculated from amino acid sequence) [Wang 2018]
Names used in Taxus chinensis: DXS [Wang 2018]

Protein in Glycine max: studied in [Zhang 2008]
Expression in Glycine max: up-regulated (3fold higher expression in seeds than in stems and flowers, 2fold higher expression in leaves than in stems and flowers) [Zhang 2008]
Localisation in Glycine max: plastid [Zhang 2008]
Source tissue in Glycine max: leaf [Zhang 2008]
Molecular weight in Glycine max: 76400 Da (predicted) [Zhang 2008]
pI in Glycine max: 7.185 (estimated) [Zhang 2008]
Cloning in Glycine max: expression in Nicotiana tabacum [Zhang 2008]
Names used in Glycine max: 1-deoxy-D-xylulose-5-phosphate synthase [Zhang 2008]; DXS [Zhang 2008]; GmDXS1 [Zhang 2008]

Protein in Populus tremula x Populus alba: studied in [Ghirardo 2010]
Substrates and products in Populus tremula x Populus alba: pyruvate + D-glyceraldehyde 3-phosphate -> 1-deoxy-D-xylulose 5-phosphate + CO2 [Ghirardo 2010]
Inhibitors (-) in Populus tremula x Populus alba: 3-fluoro-2-oxopropanoate (competitive, 0.1 mM, up to 57% inhibition) [Ghirardo 2010]
KM in Populus tremula x Populus alba: 0.111 mM for pyruvate (pH 8.5, 40°C) [Ghirardo 2010]; 0.158 mM for D-glyceraldehyde 3-phosphate (pH 8.5, 40°C) [Ghirardo 2010]
Source tissue in Populus tremula x Populus alba: leaf (activity strongly depended on leaf development with higher activity in young leaves and correlated fairly well with leaf isoprene emission potential) [Ghirardo 2010]
pH optimum in Populus tremula x Populus alba: 8.6 [Ghirardo 2010]
Temperature optimum in Populus tremula x Populus alba: 45 °C [Ghirardo 2010]
Application in Populus tremula x Populus alba: agriculture (in mature poplar leaves, isoprene emission is the main metabolic sink of plastidic isoprenoid intermediates. Consequently, there is lower enzymic activity in non-isoprene-emitting lines of poplar than in emitting plants as indicator of a lower demand of metabolic flux within the MEP pathway) [Ghirardo 2010]; analysis (development of a sensitive assay suitable for plant extracts that is based on the decarboxylation of labeled pyruvate and detection of 13CO2 by isotope ratio mass spectrometry) [Ghirardo 2010]

Protein in Nicotiana tabacum: dxs (D2CS41) (cultivar Xanthi) [Li 2015]
Natural substrates and products in Nicotiana tabacum: pyruvate + D-glyceraldehyde 3-phosphate -> 1-deoxy-D-xylulose 5-phosphate + CO2 [Li 2015]
Cofactors in Nicotiana tabacum: thiamine diphosphate [Li 2015]
Activators (+) in Nicotiana tabacum: helper component-proteinase (enhances the activity of 1-deoxy-D-xylulose-5-phosphate synthase) [Li 2015]
Localisation in Nicotiana tabacum: chloroplast [Li 2015]
Source tissue in Nicotiana tabacum: leaf [Li 2015]
Cloning in Nicotiana tabacum: expressed in Saccharomyces cerevisiae AH109 and Escherichia coli BL21 cells [Li 2015]
Purification in Nicotiana tabacum: Ni-NTA agarose column chromatography, amylose resin chromatography, and glutathione Sepharose column chromatography [Li 2015]
Names used in Nicotiana tabacum: 1-deoxy-D-xylulose 5-phosphate synthase [Li 2015]; DXS [Li 2015]

Protein in Dendrobium officinale: W0FI66 [Fan 2016]
Natural substrates and products in Dendrobium officinale: pyruvate + D-glyceraldehyde 3-phosphate -> 1-deoxy-D-xylulose 5-phosphate + CO2 [Fan 2016]
Expression in Dendrobium officinale: enzyme transcript level is not regulated by brassinolide [Fan 2016]; up-regulated (enzyme transcript level is induced by abscisic acid, methyl jasmonate and salicylic acid) [Fan 2016]
Source tissue in Dendrobium officinale: leaf [Fan 2016]; plant protocorm (high expression) [Fan 2016]; root (high expression) [Fan 2016]; stem (high expression) [Fan 2016]
Names used in Dendrobium officinale: 1-deoxy-D-xylulose-5-phosphate synthase [Fan 2016]; DXS [Fan 2016]

Protein in Pseudomonas aeruginosa: studied in [Altincicek 2000]
Substrates and products in Pseudomonas aeruginosa: pyruvate + D-glyceraldehyde 3-phosphate -> 1-deoxy-D-xylulose 5-phosphate + CO2 [Altincicek 2000]; pyruvate + DL-glyceraldehyde 3-phosphate -> 1-deoxy-D-xylulose 5-phosphate + CO2 [Altincicek 2000]
Inhibitors (-) in Pseudomonas aeruginosa: Fluoropyruvate (recombinant protein, 50% inhibition at 0.4 mM, fluoropyruvate is supposed to bind covalently to the active site) [Altincicek 2000]
Cloning in Pseudomonas aeruginosa: expressed in Escherichia coli [Altincicek 2000]
Purification in Pseudomonas aeruginosa: histidine-tagged recombinant protein, expressed in Escherichia coli [Altincicek 2000]

Protein in Mentha x piperita: peppermint [Lange 1998]
Localisation in Mentha x piperita: oleosome [Lange 1998]; plastid (N-terminal domain shows general features of plastidial targeting sequences) [Lange 1998]
Source tissue in Mentha x piperita: leaf (RNA blot analysis of oil gland secretory cells from leaves of different developmental stages) [Lange 1998]
Molecular weight in Mentha x piperita: 71000 Da (predicted size from gene sequence, mature protein) [Lange 1998]
Cloning in Mentha x piperita: expressed in Escherichia coli [Lange 1998]

Protein in Citrus clementina: studied in [Alos 2006]
Natural substrates and products in Citrus clementina: pyruvate + D-glyceraldehyde 3-phosphate -> 1-deoxy-D-xylulose 5-phosphate + CO2 (the enzyme expression is decreased during degreening and natural color break, which is delayed by gibberellin and nitrate, 2C-methyl-D-erythritol-4-phosphate, MEP, pathway and regulation, as part of the plastidial isoprenoid pathway, overview) [Alos 2006]
Substrates and products in Citrus clementina: pyruvate + D-glyceraldehyde 3-phosphate -> 1-deoxy-D-xylulose 5-phosphate + CO2 [Alos 2006]
Localisation in Citrus clementina: chloroplast [Alos 2006]
Source tissue in Citrus clementina: fruit (the enzyme expression is decreased during degreening and natural color break, which is delayed by gibberellin and nitrate) [Alos 2006]
Names used in Citrus clementina: DXS [Alos 2006]

Protein in Bacillus subtilis: studied in [Harker 1999]
Substrates and products in Bacillus subtilis: pyruvate + D-glyceraldehyde 3-phosphate -> 1-deoxy-D-xylulose 5-phosphate + CO2 [Harker 1999]
Molecular weight in Bacillus subtilis: 70000 Da (predicted size from gene sequence) [Harker 1999]
Cloning in Bacillus subtilis: expressed in Escherichia coli [Harker 1999]
Names used in Bacillus subtilis: DXPS [Harker 1999]

Protein in Synechocystis sp. PCC 6803: studied in [Kudoh 2017]
Natural substrates and products in Synechocystis sp. PCC 6803: pyruvate + D-glyceraldehyde 3-phosphate -> 1-deoxy-D-xylulose 5-phosphate + CO2 [Kudoh 2017]
Function in Synechocystis sp. PCC 6803: metabolism (rate-limiting enzyme in the 2-C-methyl-D-erythritol 4-phosphate pathway, which is responsible for the production of precursors of all isoprenoids) [Kudoh 2017]
Names used in Synechocystis sp. PCC 6803: 1-deoxy-D-xylulose-5-phosphate synthetase [Kudoh 2017]; DXS [Kudoh 2017]

Protein in Escherichia coli MG1655: yajO (P77735) [Kirby 2015]; studied in [Sanders 2017]
Natural substrates and products in Escherichia coli MG1655: pyruvate + D-glyceraldehyde 3-phosphate -> 1-deoxy-D-xylulose 5-phosphate + CO2 [Kirby 2015, Sanders 2017]
Substrates and products in Escherichia coli MG1655: pyruvate + D-glyceraldehyde 3-phosphate -> 1-deoxy-D-xylulose 5-phosphate + CO2 [Kirby 2015]

Protein in Catharanthus roseus: studied in [Quevedo 2010]
Variants in Catharanthus roseus: heterologous expression in Morinda citrifolia increases anthraquinones production by about 24%. Overexpression also results in increased levels of mRNA transcripts and enzymic activity compared to the control cell line. In addition, total phenolics and phenylalanine ammonialyase activity are significantly higher in the transgenic line [Quevedo 2010]
Cloning in Catharanthus roseus: expression in Morinda citrifolia [Quevedo 2010]

Protein in Bacillus subtilis PY79: studied in [Harker 1999]
Substrates and products in Bacillus subtilis PY79: pyruvate + D-glyceraldehyde 3-phosphate -> 1-deoxy-D-xylulose 5-phosphate + CO2 [Harker 1999]

References:
[Altincicek 2000] Altincicek, B.; Hintz, M.; Sanderbrand, S.; Wiesner, J.; Beck, E.; Jomaa, H. Tools for discovery of inhibitors of the 1-deoxy-D-xylulose 5-phosphate (DXP) synthase and DXP reductoisomerase: an approach with enzymes from the pathogenic bacterium Pseudomonas aeruginosa (2000), FEMS Microbiol. Lett., 190, 329-333.
[Harker 1999] Harker, M.; Bramley, P.M. Expression of prokaryotic 1-deoxy-D-xylulose-5-phosphatases in Escherichia coli increases carotenoid and ubiquinone biosynthesis (1999), FEBS Lett., 448, 115-119.
[Lange 1998] Lange, B.M.; Wildung, M.R.; McCaskill, D.; Croteau, R. A family of transketolases that directs isoprenoid biosynthesis via a mevalonate-independent pathway (1998), Proc. Natl. Acad. Sci. USA, 95, 2100-2104.
[Walter 2002] Walter, M.H.; Hans, J.; Strack, D. Two distantly related genes encoding 1-deoxy-d-xylulose 5-phosphate synthases: differential regulation in shoots and apocarotenoid-accumulating mycorrhizal roots (2002), Plant J., 31, 243-254.
[Kim 2005] Kim, B.R.; Kim, S.U.; Chang, Y.J. Differential expression of three 1-deoxy-D-xylulose-5-phosphate synthase genes in rice (2005), Biotechnol. Lett., 27, 997-1001.
[Alos 2006] Alos, E.; Cercos, M.; Rodrigo, M.J.; Zacarias, L.; Talon, M. Regulation of color break in citrus fruits. Changes in pigment profiling and gene expression induced by gibberellins and nitrate, two ripening retardants (2006), J. Agric. Food Chem., 54, 4888-4895.
[Munoz-Bertomeu 2006] Munoz-Bertomeu, J.; Arrillaga, I.; Ros, R.; Segura, J. Up-regulation of 1-deoxy-D-xylulose-5-phosphate synthase enhances production of essential oils in transgenic spike lavender (2006), Plant Physiol., 142, 890-900.
[Khemvong 2005] Khemvong, S.; Suvachittanont, W. Molecular cloning and expression of a cDNA encoding 1-deoxy-D-xylulose-5-phosphate synthase from oil palm Elaeis guineensis Jacq. (2005), Plant Sci., 169, 571-578.
[Wungsintaweekul 2008] Wungsintaweekul, J.; Sirisuntipong, T.; Kongduang, D.; Losuphanporn, T.; Ounaroon, A.; Tansakul, P.; De-Eknamkul, W. Transcription profiles analysis of genes encoding 1-deoxy-D-xylulose 5-phosphate synthase and 2C-methyl-D-erythritol 4-phosphate synthase in plaunotol biosynthesis from Croton stellatopilosus (2008), Biol. Pharm. Bull., 31, 852-856.
[Zhang 2008] Zhang, M.; Li, K.; Zhang, C.; Gai, J.; Yu, D. Identification and characterization of class 1 DXS gene encoding 1-deoxy-D: -xylulose-5-phosphate synthase, the first committed enzyme of the MEP pathway from soybean (2008), Mol. Biol. Rep., 36, 879-887.
[Floss 2008] Floss, D.S.; Hause, B.; Lange, P.R.; Kuester, H.; Strack, D.; Walter, M.H. Knock-down of the MEP pathway isogene 1-deoxy-D-xylulose 5-phosphate synthase 2 inhibits formation of arbuscular mycorrhiza-induced apocarotenoids, and abolishes normal expression of mycorrhiza-specific plant marker genes (2008), Plant J., 56, 86-100.
[Cordoba 2009] Cordoba, E.; Salmi, M.; Leon, P. Unravelling the regulatory mechanisms that modulate the MEP pathway in higher plants (2009), J. Exp. Bot., 60, 2933-2943.
[Kim 2009] Kim, Y.B.; Kim, S.M.; Kang, M.K.; Kuzuyama, T.; Lee, J.K.; Park, S.C.; Shin, S.C.; Kim, S.U. Regulation of resin acid synthesis in Pinus densiflora by differential transcription of genes encoding multiple 1-deoxy-D-xylulose 5-phosphate synthase and 1-hydroxy-2-methyl-2-(E)-butenyl 4-diphosphate reductase genes (2009), Tree Physiol., 29, 737-749.
[Sitthithaworn 2010] Sitthithaworn, W.; Wungsintaweekul, J.; Sirisuntipong, T.; Charoonratana, T.; Ebizuka, Y.; De-Eknamkul, W. Cloning and expression of 1-deoxy-d-xylulose 5-phosphate synthase cDNA from Croton stellatopilosus and expression of 2C-methyl-d-erythritol 4-phosphate synthase and geranylgeranyl diphosphate synthase, key enzymes of plaunotol biosynthesis (2010), J. Plant Physiol., 167, 292-300.
[Quevedo 2010] Quevedo, C.; Perassolo, M.; Alechine, E.; Corach, D.; Giulietti, A.M.; Talou, J.R. Increasing anthraquinone production by overexpression of 1-deoxy-D: -xylulose-5-phosphate synthase in transgenic cell suspension cultures of Morinda citrifolia (2010), Biotechnol. Lett., 32, 997-1003.
[Yang 2012] Yang, J.; Adhikari, M.; Liu, H.; Xu, H.; He, G.; Zhan, R.; Wei, J.; Chen, W. Characterization and functional analysis of the genes encoding 1-deoxy-D-xylulose-5-phosphate reductoisomerase and 1-deoxy-D-xylulose-5-phosphate synthase, the two enzymes in the MEP pathway, from Amomum villosum Lour (2012), Mol. Biol. Rep., 39, 8287-8296.
[Ghirardo 2010] Ghirardo, A.; Zimmer, I.; Brueggemann, N.; Schnitzler, J.P. Analysis of 1-deoxy-D-xylulose 5-phosphate synthase activity in Grey poplar leaves using isotope ratio mass spectrometry (2010), Phytochemistry, 71, 918-922.
[Gupta 2013] Gupta, P.; Agarwal, A.; Akhtar, N.; Sangwan, R.; Singh, S.; Trivedi, P. Cloning and characterization of 2-C-methyl-D-erythritol-4-phosphate pathway genes for isoprenoid biosynthesis from Indian ginseng, Withania somnifera (2013), Protoplasma, 250, 285-295.
[Kirby 2015] Kirby, J.; Nishimoto, M.; Chow, R.W.; Baidoo, E.E.; Wang, G.; Martin, J.; Schackwitz, W.; Chan, R.; Fortman, J.L.; Keasling, J.D. Enhancing terpene yield from sugars via novel routes to 1-deoxy-D-xylulose 5-phosphate (2015), Appl. Environ. Microbiol., 81, 130-138.
[Kudoh 2014] Kudoh, K.; Kawano, Y.; Hotta, S.; Sekine, M.; Watanabe, T.; Ihara, M. Prerequisite for highly efficient isoprenoid production by cyanobacteria discovered through the over-expression of 1-deoxy-D-xylulose 5-phosphate synthase and carbon allocation analysis (2014), J. Biosci. Bioeng., 118, 20-28.
[Mendoza-Poudereux 2014] Mendoza-Poudereux, I.; Munoz-Bertomeu, J.; Arrillaga, I.; Segura, J. Deoxyxylulose 5-phosphate reductoisomerase is not a rate-determining enzyme for essential oil production in spike lavender (2014), J. Plant Physiol., 171, 1564-1570.
[Li 2015] Li, H.; Ma, D.; Jin, Y.; Tu, Y.; Liu, L.; Leng, C.; Dong, J.; Wang, T. Helper component-proteinase enhances the activity of 1-deoxy-D-xylulose-5-phosphate synthase and promotes the biosynthesis of plastidic isoprenoids in Potato virus Y-infected tobacco (2015), Plant Cell Environ., 38, 2023-2034.
[Xu 2014] Xu, Y.; Liu, J.; Liang, L.; Yang, X.; Zhang, Z.; Gao, Z.; Sui, C.; Wei, J. Molecular cloning and characterization of three cDNAs encoding 1-deoxy-D-xylulose-5-phosphate synthase in Aquilaria sinensis (Lour.) Gilg. (2014), Plant Physiol. Biochem., 82, 133-141.
[Henriquez 2016] Henriquez, M.A.; Soliman, A.; Li, G.; Hannoufa, A.; Ayele, B.T.; Daayf, F. Molecular cloning, functional characterization and expression of potato (Solanum tuberosum) 1-deoxy-D-xylulose 5-phosphate synthase 1 (StDXS1) in response to Phytophthora infestans (2016), Plant Sci., 243, 71-83.
[Sanders 2017] Sanders, S.; Vierling, R.J.; Bartee, D.; DeColli, A.A.; Harrison, M.J.; Aklinski, J.L.; Koppisch, A.T.; Freel Meyers, C.L. Challenges and hallmarks of establishing alkylacetylphosphonates as probes of bacterial 1-deoxy-D-xylulose 5-phosphate synthase (2017), ACS Infect. Dis., 3, 467-478 .
[Wang 2019] Wang, Y.; Yuan, X.; Li, S.; Chen, W.; Li, J. Gene cloning and functional characterization of three 1-deoxy-D-xylulose 5-phosphate synthases in Simao pine (2019), BioResources, 13, 6370-6382 .
[Wang 2018] Wang, H.; Feng, G.; Li, Z.; Qiu, F.; Lan, X.; Liao, Z.; Yang, C. Molecular cloning and characterization of 1-deoxy-D-xylulose 5-phosphate synthase gene from Taxus chinensis (2018), Chin. Tradit. Herbal Drugs, 49, 4636-4643 .
[Kudoh 2017] Kudoh, K.; Hotta, S.; Sekine, M.; Fujii, R.; Uchida, A.; Kubota, G.; Kawano, Y.; Ihara, M. Overexpression of endogenous 1-deoxy-D-xylulose 5-phosphate synthase (DXS) in cyanobacterium Synechocystis sp. PCC6803 accelerates protein aggregation (2017), J. Biosci. Bioeng., 123, 590-596 .
[Fan 2016] Fan, H.; Wu, Q.; Wang, X.; Wu, L.; Cai, Y.; Lin, Y. Molecular cloning and expression of 1-deoxy-D-xylulose-5-phosphate synthase and 1-deoxy-D-xylulose-5-phosphate reductoisomerase in Dendrobium officinale (2016), Plant Cell Tissue Organ Cult., 125, 381-385 .